A compound

Properties:
  Formula: C9H11NO
  Exact mass: 149.0841
  Mol weight: 149.19

Classification:
  Narcotics and psychotropics in Japan [br08308.html] > Narcotics by Cabinet Order Article 1 (163 substances)

The compound described above: 2-Aminopropiophenone
KEGG compound C22700
Also called: (+/-)-Cathinone

Cross-references:
  CAS: 5265-18-9
  PubChem: 497620055
